DLGAP5 (discs, large (Drosophila) homolog-associated protein 5)
Signalling relations curated in SPIKE. Organism: Homo sapiens.

Upstream: ATM regulates (effect not stated) DLGAP5 by phosphorylation [Matsuoka 2007, PMID 17525332]
Interacts with: BTRC (IP) [PMID 16189514]; TRAF2 (IP) [PMID 16189514, 16713569]; TRIM37 (IP) [PMID 16189514, 16713569]